Basic preferences of DC metabolism
Metabolic Plasticity in Dendritic Cell Responses: Implications in Allergic Asthma. Amarjit Mishra. J Immunol Res. 2017;2017:5134760. PMC5745769, F1

Basic preferences of DC metabolism. DCs originates from the common dendritic progenitors (CDPs) in the bone marrow (BM) that use mitochondrial oxidative phosphorylation (OXPHOS) as a key metabolic energy source and have increased mitochondrial biogenesis. These DC-committed progenitors egress the BM and circulate in the bloodstream and tissues as naïve immature DCs that promoted mitochondrial OXPHOS and shifted with the metabolic preferences upon allergen uptake and toll-like receptor (TLR) activation. The early glycolytic surge in activated DCs is primarily mediated via AKT pathways that phosphorylate and activate hexokinase II (the rate-limiting enzyme of the glycolytic pathway), whereas a late-occurring event of increased glycolysis is maintained by activated mTORC-HIF1α and is NO-dependent. NO: nitric oxide; mTORC1: mammalian target of rapamycin complex 1; HIF1α: hypoxia-inducible factor 1-alpha.

Candidate Homo sapiens genes, from OCR of the figure and alias matching: TLR2, TLR4, TLR1, TLR8, TLR6, TLR3, TLR5, TLR7, TLR10, HK2, CUX1, TLR9
